Altered brainstem projections in mice with mutations that reduce EphB signaling
Axon Guidance in the Auditory System: Multiple Functions of Eph Receptors. Karina S. Cramer, et al. Neuroscience. ;0:152-162. PMC4164577, F2

Altered brainstem projections in mice with mutations that reduce EphB signaling. A. Normal pathway from AVCN and PVCN (indicated as VCN) to MNTB in wild type mice. Nearly all of the projections are contralateral, terminating in a calyx of Held in the appropriate frequency region. Blue color gradients refer to frequency axis; dark blue represents high frequencies. LSO, lateral superior olive; MSO, medial superior olive. B. Mutations that block reverse signaling through ephrin-B receptors result in a significant number of ipsilateral calyceal projections (). These ipsilateral projections in most cases appear as branches from contralaterally projecting VCN axons. In some cases, ipsilateral projections grow directly to the MNTB in the absence of a contralaterally projecting branch. For clarity, MSO and LSO are omitted; these nuclei have not been studied in the context of Eph signaling.

Candidate Mus musculus genes, from OCR of the figure and alias matching: hf, Ephb2, Ephb3
